Pathway: N(7)-methylguanine-tRNA biosynthesis
Organism: Bacillus cereus (strain ATCC 10987 / NRS 248)

Class: tRNA modification

Member: tRNA (guanine-N(7)-)-methyltransferase, gene trmB (BCE_4841), UniProt Q72Z28, EC 2.1.1.33
  guanosine(46) in tRNA + S-adenosyl-L-methionine = N(7)-methylguanosine(46) in tRNA + S-adenosyl-L-homocysteine [RHEA:42708]
  Function: Catalyzes the formation of N(7)-methylguanine at position 46 (m7G46) in tRNA.
  Evidence for the pathway: by sequence model
